MNXR135015: Tetrathionate transport in via proton symport

Reaction: PMF (MNXM01) [side 1] + tetrathionate (MNXM1781) [side 1] = PMF (MNXM01) [side 2] + tetrathionate (MNXM1781) [side 2]
Mass and charge balanced. Transport between compartments.

The same reaction in each source database:
- ModelSEED rxn05730 (Tetrathionate transport in via proton symport): H+ [outside] + Tetrathionate [outside] = H+ [inside] + Tetrathionate [inside]
